Cdc42se1 (MGI:MGI:1889510)
Organism: Mus musculus
Type: Gene Ontology causal activity model

Annotated activities:
- Cdc42se1 acts causally upstream of or within regulation of cell shape [PMID 10816584]
- Cdc42se1 acts causally upstream of or within negative regulation of JNK cascade [PMID 10910960]
- Cdc42se1 acts causally upstream of or within small GTPase-mediated signal transduction [PMID 10816584]
Other statements:
- Cdc42se1 (located in cell cortex) [PMID 10910960]